Drug: Brogidirsen (JAN/USAN/INN)
KEGG drug D12966

## Properties
* Formula: C280H440N119O105P23
* Exact mass: 7861.6714
* Mol weight: 7865.63
* Type: Antisense oligonucleotide

## Efficacy
* Translation inhibitor

## Targets
* DMD (pre-mRNA exon44)

## Classification
* Target-based classification of drugs > Not elsewhere classified > Cellular process > Cytoskeleton > DMD

## Comment
* Treatment of Duchenne muscular dystrophy

## Cross-references
* CAS: 2409088-11-3
* PubChem: 503268986
